MNXR95954: L-arginine transport out via proton antiport (cytoplasm to periplasm)

Reaction: PMF (MNXM01) [side 1] + L-arginine (MNXM739527) [side 2] = PMF (MNXM01) [side 2] + L-arginine (MNXM739527) [side 1]
Mass and charge balanced. Transport between compartments.

The same reaction in each source database:
- BiGG ARGt3pp (L-arginine transport out via proton antiport (cytoplasm to periplasm)): H+ [cytosol] + L-Arginine [periplasm] = L-Arginine [cytosol] + H+ [periplasm]
- BiGG ARGt6 (L arginine transport in via proton antiport vacuolar): H+ [cytosol] + L-Arginine [vacuole] = L-Arginine [cytosol] + H+ [vacuole]
- BiGG ARGtm (Arginine mitochondrial transport via ornithine carrier): H+ [cytosol] + L-Arginine [mitochondrion] = L-Arginine [cytosol] + H+ [mitochondrion]
- MetaCyc TRANS-RXN-402 (L-arginine:proton antiport): L-arginine [inside] + H+ [outside] <=> L-arginine [outside] + H+ [inside]
- ModelSEED rxn08154 (L-arginine transport out via proton antiport (cytoplasm to periplasm); ARGt3pp; L-arginine transport in via proton antiport; L-arginine transport out via proton antiport): L-Arginine [inside] + H+ [outside] = L-Arginine [outside] + H+ [inside]
- ModelSEED rxn13228 (L-arginine transport in via proton antiport (vacuolar); ARGt6; L-arginine transport in via proton antiport; L-arginine transport out via proton antiport): L-Arginine [inside] + H+ [outside] = L-Arginine [outside] + H+ [inside]
- ModelSEED rxn30457 (L-arginine transport out via proton antiport; ARGt3; L-arginine transport in via proton antiport): L-Arginine [inside] + H+ [outside] = L-Arginine [outside] + H+ [inside]
- VMH ARGtm: h [mitochondrion] + L-arginine [cytosol] => h [cytosol] + L-arginine [mitochondrion]
